iETEC_1333: penicillin breakdown
Organism: Escherichia coli ETEC H10407
2 reactions and 4 genes.

1. Penicillin transport via outer membrane porin
   Penicillin G [extracellular space] <-> Penicillin G [periplasm]
   Genes: ETEC_0264 or ETEC_0997 or ETEC_1451 or ETEC_2349

2. 6 aminopenicillanic acid transport via outer membrane porin
   6 Aminopenicillanic acid [extracellular space] <-> 6 Aminopenicillanic acid [periplasm]
   Genes: ETEC_0264 or ETEC_0997 or ETEC_1451 or ETEC_2349